# USP1-UAF1 complex

Organism: Homo sapiens
Source: CORUM
Cell line: HeLa cells
Purification: affinity chromatography technology; anti bait coimmunoprecipitation
Reference: PMID 18082604

The active USP1-UAF1 complex deubiquitinates FANCD2 both as a dimeric complex and a ternary complex containing autocleaved USP1.

Subunits (2):
- USP1 (ubiquitin specific peptidase 1): Ubiquitin carboxyl-terminal hydrolase 1
- WDR48 (WD repeat domain 48): WD repeat-containing protein 48

Functions: nucleus; DNA damage response; protein deubiquitination
Disease: This complex regulates the Fanconi anemia (OMIM:227646) pathway by deubiquitinating FANCD2.
